2-hydroxyeriodictyol (cpd33250) in ModelSEED biochemistry

formula C15H12O7, charge 0, mass 304.256; SMILES O=C1CC(O)(c2ccc(O)c(O)c2)Oc2cc(O)cc(O)c21; InChIKey WBHCYFXEVWJBEE-UHFFFAOYSA-N

MetaCyc CPD-15079

Formed in:
- O2 + Eriodictyol + Reduced flavin <=> H2O + H+ + Flavin + 2-hydroxyeriodictyol (rxn47092)
Consumed in:
- 2-hydroxyeriodictyol <=> 1-(3,4-dihydroxyphenyl)-3-(2,4,6-trihydroxyphenyl)propane-1,3-dione (rxn44798)
- UDP-glucose + 2-hydroxyeriodictyol => UDP + H+ + 1-(3,4-dihydroxyphenyl)-3-(3-C-glucosyl-2,4,6-trihydroxyphenyl)propane-1,3-dione (rxn48354)